polr3b (ZFIN:ZDB-GENE-030131-2887)
GO-CAM causal activity model. Organism: Danio rerio.

Annotated activities:
- polr3b acts causally upstream of or within digestive tract development [mutant phenotype: PMID 18044988]
- polr3b acts causally upstream of or within exocrine pancreas development [mutant phenotype: PMID 18044988]
- polr3b acts causally upstream of or within tRNA transcription [mutant phenotype: PMID 18044988]